CXCL2 (Homo sapiens): relations recorded in Comparative Toxicogenomics Database
Pathway Commons computed the links between genes from records about chemicals. Many just mean that two genes share a chemical or a treatment in the cited papers.

CXCL2 catalyses a step that precedes the step catalysed by PTH [PMID 15891005, 25833952]; VDR [PMID 15883634, 16048257, 25833952].
CXCL2 changes the state of AKT1; ALG2 [PMID 18997320, 25833952]; ALOX5 [PMID 7577949, 25833952]; ALPP [PMID 16815919, 25833952]; ANXA5 [PMID 11578147, 16076491, 25833952]; AOC1 [PMID 12072962, 25833952]; BAD; BID [PMID 19284563, 25833952]; CACNA1C; CALM1 [PMID 15381065, 15628869, 25833952]; CAPN1 [PMID 25833952, 31398423]; CASP3 [PMID 21271225]; CASR [PMID 25833952]; CDK5R1 [PMID 18242949, 25833952]; CP [PMID 17242517, 25833952]; CREB1; F8 [PMID 11513607, 25833952]; GABBR1 [PMID 15627515, 25833952]; GABBR2 [PMID 15627515, 25833952]; GAST [PMID 9277405, 25833952]; IL1B [PMID 21320518, 25833952]; IL2 [PMID 21320518, 25833952]; ITGB1BP2 [PMID 23184943, 25833952]; ITIH1 [PMID 16768462, 25833952]; ITIH2 [PMID 16768462, 25833952].
CXCL2 changes the state of MAPK1; MAPK3; MARCO [PMID 18836211, 25833952]; MGP [PMID 18369157, 25833952]; MMP2 [PMID 22314268, 25833952]; MMP9 [PMID 22314268, 25833952]; OCLN [PMID 11054866, 25833952]; PCDH19 [PMID 18469813, 25833952]; PRL [PMID 6197504, 25833952]; PRLR [PMID 6197504, 25833952]; PTK2 [PMID 10640419, 11054866, 21271225, 25833952, 29803841]; RPS6KA3; RYR1 [PMID 15381065, 15628869, 25833952]; S100A13 [PMID 16766622, 25833952]; S100A2 [PMID 17239974, 25833952]; S100A8 [PMID 17050004, 25833952]; S100A9 [PMID 17050004, 25833952]; SOD1 [PMID 25833952]; SUGT1 [PMID 23184943, 25833952]; TJP1 [PMID 11054866, 25833952]; TNFAIP6 [PMID 16768462, 25833952]; TNNC1 [PMID 18212018, 25833952]; UMOD [PMID 25833952, 35263610]; WNT5A [PMID 24658506, 25833952].
CXCL2 has its expression controlled by ANXA1 [PMID 21777521]; ATM [PMID 37483094]; CLEC4E [PMID 26296894]; INS [PMID 28628672]; LCN2 [PMID 24570342]; MEG3 [PMID 35006638]; NFKBIA [PMID 17999991]; TGFB1 [PMID 30165855]; TNF [PMID 16173061, 30547786].
CXCL2 has its state changed by ARSB [PMID 25833952, 29794138]; CTSK; CTSL; CTSS; SLC22A11 [PMID 20639259, 32219433]; SLC22A12 [PMID 20639259, 32219433].
CXCL2 is affected by 1-chloro-2,4-dinitrobenzene [PMID 19647056, 20146380, 28826779]; 1-nitropyrene [PMID 19041380]; 17beta-estradiol [PMID 20106945, 22574217, 30165855]; 2,2',4,4'-Tetrabromodiphenyl ether [PMID 23146750, 27291303]; 2,3,7,8-tetrachlorodibenzodioxine [PMID 15644576, 16114106, 19770486, 20106945, 21570461, 21632981 and 7 more]; 2-(2-amino-3-methoxyphenyl)chromen-4-one [PMID 15608143]; 2-naphthylamine [PMID 18247414]; 2-tert-butylhydroquinone [PMID 35724838]; 22-Hydroxycholesterol [PMID 19426978]; 3,3',4,4',5-pentachlorobiphenyl [PMID 28351761]; 3-isobutyl-1-methyl-7H-xanthine [PMID 28628672]; 4,4'-sulfonyldiphenol [PMID 28628672]; 4-hydroxyphenyl retinamide [PMID 15958647, 16467112, 28973697]; 6alpha-methylprednisolone [PMID 19192274]; Arsenic [PMID 12928151, 16835338, 19654921, 31309260]; Arsenic Trioxide [PMID 19128835, 19350554]; Bardoxolone methyl [PMID 35724838]; CGP 52608 [PMID 28238834]; Copper [PMID 20971185, 30911355]; Lactic Acid [PMID 30851411]; Manganese [PMID 17175027, 19782702, 20224926]; N(alpha)-methyl-L-tryptophan [PMID 31054353]; N,N,N',N'-tetrakis(2-pyridylmethyl)ethylenediamine [PMID 19013360]; N-acetyl-L-cysteine [PMID 10718115, 19350554]; Nicotine [PMID 18247414].
CXCL2 is affected by Polystyrenes [PMID 25102311]; Primycin [PMID 28916286]; Resveratrol [PMID 19228061, 23224687, 23557933, 25888808]; S-(1,2-dichlorovinyl)-L-cysteine [PMID 35811015]; SB 203580 [PMID 35006638]; Selenium [PMID 17293063]; aflatoxin B1 [PMID 27153756]; aldehyde [PMID 25014914]; amphotericin B [PMID 28534445]; andrographolide [PMID 35724838]; aripiprazole [PMID 31476115]; benzene-1,2,4-triol [PMID 24530881]; benzo[a]pyrene [PMID 18247414, 19770486, 20106945, 22316170, 27901495, 28351761 and 1 more]; benzo[a]pyrene diol epoxide I [PMID 20018196]; beta-naphthoflavone [PMID 32151702]; bilirubin IXalpha [PMID 20196124]; bis(2-chloroethyl) sulfide [PMID 15674843, 16377760, 18200059, 18955075, 18988085, 21939433 and 2 more]; bisphenol A [PMID 28628672]; bisphenol F [PMID 28628672]; bleomycin A2 [PMID 18684396]; boron nitride [PMID 30644070]; butanal [PMID 26079696]; cadmium atom [PMID 15010501, 16439709, 20105457, 21120746, 23369406, 24449419 and 1 more]; caffeic acid [PMID 19442820]; calcitriol [PMID 22615136].
CXCL2 is affected by cannabidiol [PMID 31250491, 33244087, 36519830]; cannabinoid [PMID 31250491]; chelator [PMID 30911355]; chlorothalonil [PMID 32289622]; cholesterol [PMID 26296894]; chondroitin sulfate [PMID 25833952]; cisplatin [PMID 27392435]; copper(II) sulfate [PMID 11708899, 19549813]; crocidolite asbestos [PMID 18687144, 24160326, 25757056]; crotonaldehyde [PMID 20471460]; curcumin [PMID 17999991]; cyclosporin A [PMID 27989131]; deoxynivalenol [PMID 12604170, 15371230, 15681167, 22968694, 24793808, 27757495]; dexamethasone [PMID 25047013, 28628672]; diallyl trisulfide [PMID 34995734]; dimethylarsinous acid [PMID 23487506]; disodium selenite [PMID 24383545]; doxorubicin [PMID 29803840]; fumonisin B1 [PMID 27757495]; gemcitabine [PMID 17039268]; gold molecular entity [PMID 34973136]; hexadecanoic acid [PMID 30547786]; hydrogen peroxide [PMID 20044591]; indometacin [PMID 28628672]; lipid [PMID 24065615].
CXCL2 is affected by lipopolysaccharide [PMID 10027076, 10718115, 10975854, 11605937, 11818323, 12057914 and 20 more]; manganese(II) chloride [PMID 17175027, 28801915]; methamphetamine [PMID 25290377, 36914120]; methotrexate [PMID 24065615, 24449571]; naphthoquinone [PMID 23811387]; nickel atom [PMID 24768652, 25583101]; nickel dichloride [PMID 17312168, 23090859]; nickel sulfate [PMID 18202158]; o-anisidine [PMID 28089782]; oleic acid [PMID 30547786]; ozone [PMID 7737418, 8480341, 9439717, 9458799, 10027076, 10027081 and 20 more]; paracetamol [PMID 21420995, 26690555, 29067470]; paraquat [PMID 16324872, 32680482, 34097952, 35182771, 36031164]; pentanal [PMID 26079696]; perfluorooctane-1-sulfonic acid [PMID 32219433, 34762985]; perfluorooctanoic acid [PMID 32219433]; piroxicam [PMID 19192274, 21858171]; polychlorobiphenyl [PMID 21334430]; polymyxin B2 [PMID 21652769]; prednisolone [PMID 19192274]; progesterone [PMID 21795739, 22615136]; propanal [PMID 26079696]; quercetin [PMID 21632981]; quinomethionate [PMID 15387888]; reactive oxygen species [PMID 10718115].
CXCL2 is affected by resorcinol [PMID 22623647]; ritonavir [PMID 26626330]; silicon dioxide [PMID 19073995, 22431001, 23221170, 23806026, 25351596, 25895662 and 2 more]; sodium arsenite [PMID 12016162, 12760830, 24570342, 28843991, 34032870, 36209798]; sodium aurothiomalate [PMID 19192274]; sulforaphane [PMID 35724838]; temozolomide [PMID 21509778]; tert-butyl hydroperoxide [PMID 15336504]; thapsigargin; trichostatin A [PMID 24935251]; troglitazone [PMID 19140230, 19631733, 31294483]; tungsten molecular entity [PMID 28666766]; tunicamycin [PMID 33545341]; valproic acid [PMID 24935251, 28001369, 29154799]; vanadyl sulfate [PMID 18684396]; wortmannin [PMID 15608143]; zinc sulfate [PMID 19013360]; zoledronic acid [PMID 24714768].
CXCL2 is in a complex with CXCR2; RORA.